estradiol 17alpha-dehydrogenase
Rhea reaction RHEA:16705

Enzyme classification: EC 1.1.1.148, estradiol 17alpha-dehydrogenase
Equation: 17alpha-estradiol + NADP(+) = estrone + NADPH + H(+)
Left side:
- 17alpha-estradiol [17α-estradiol]: CHEBI:17160; formula C18H24O2, charge 0; SMILES C[C@]12CC[C@@H]3c4ccc(O)cc4CC[C@H]3[C@@H]1CC[C@H]2O
- NADP(+) [NADP(3−)]: CHEBI:58349; formula C21H25N7O17P3, charge -3; SMILES NC(=O)c1ccc[n+]([C@@H]2O[C@H](COP(=O)([O-])OP(=O)([O-])OC[C@H]3O[C@@H](n4cnc5c(N)ncnc54)[C@H](OP(=O)([O-])[O-])[C@@H]3O)[C@@H](O)[C@H]2O)c1
Right side:
- estrone: CHEBI:17263; formula C18H22O2, charge 0; SMILES C[C@]12CC[C@@H]3c4ccc(O)cc4CC[C@H]3[C@@H]1CCC2=O
- NADPH [NADPH(4−)]: CHEBI:57783; formula C21H26N7O17P3, charge -4; SMILES NC(=O)C1=CN([C@@H]2O[C@H](COP(=O)([O-])OP(=O)([O-])OC[C@H]3O[C@@H](n4cnc5c(N)ncnc54)[C@H](OP(=O)([O-])[O-])[C@@H]3O)[C@@H](O)[C@H]2O)C=CC1
- H(+) [hydron]: CHEBI:15378; formula H, charge 1; SMILES [H+]
Reaction SMILES (left to right): [H][C@@]12CCC3=C(C=CC(O)=C3)[C@@]1([H])CC[C@]1(C)[C@H](O)CC[C@@]21[H].NC(=O)C1=CC=C[N+]([C@@H]2O[C@H](COP(=O)([O-])OP(=O)([O-])OC[C@H]3O[C@@H](N4C=NC5=C4N=CN=C5N)[C@H](OP(=O)([O-])[O-])[C@@H]3O)[C@@H](O)[C@H]2O)=C1>>[H][C@@]12CCC3=C(C=CC(O)=C3)[C@@]1([H])CC[C@]1(C)C(=O)CC[C@@]21[H].NC(=O)C1=CN([C@@H]2O[C@H](COP(=O)([O-])OP(=O)([O-])OC[C@H]3O[C@@H](N4C=NC5=C4N=CN=C5N)[C@H](OP(=O)([O-])[O-])[C@@H]3O)[C@@H](O)[C@H]2O)C=CC1.[H+]
Status: approved, chemically balanced.
Gene Ontology function: GO:0047881 estradiol 17-alpha-dehydrogenase [NAD(P)+] activity
Cross-references: MetaCyc ESTRADIOL-17-ALPHA-DEHYDROGENASE-RXN; KEGG R02349

Enzymes curated in Swiss-Prot (2 proteins, 2 organisms):
- Homo sapiens (Human): DHRS1, Dehydrogenase/reductase SDR family member 1 (Q96LJ7; physiological direction right-to-left; curator inference; PMID:30031147)
- Mus musculus (Mouse): Dhrs1, Dehydrogenase/reductase SDR family member 1 (Q99L04; physiological direction right-to-left; by similarity)

Literature: PMID:4383682
